MNXR188641: 6-phosphogluconolactonase

Reaction: 6-phospho-D-glucono-1,5-lactone + H2O = H(+) + 6-phospho-D-gluconate
Mass and charge balanced.
Compounds:
- 6-phospho-D-glucono-1,5-lactone (MNXM1104491; chebi:57955), C6H9O9P, charge -2, SMILES O=C1O[C@H](COP(=O)([O-])[O-])[C@@H](O)[C@H](O)[C@H]1O
- H2O (WATER; mnx:WATER), H2O, charge 0, SMILES [H]O[H]
- H(+) (MNXM1; mnx:PROTON), H, charge 1, SMILES [H+]
- 6-phospho-D-gluconate (MNXM734080; chebi:58759), C6H10O10P, charge -3, SMILES O=C([O-])[C@H](O)[C@@H](O)[C@H](O)[C@H](O)COP(=O)([O-])[O-]
EC numbers: 3.1.1.31 (6-phosphogluconolactonase)

The same reaction in each source database:
- BiGG PGL (6-phosphogluconolactonase): 6-Phospho-D-gluconate + H+ = 6-phospho-D-glucono-1,5-lactone + H2O H2O
- BiGG PGLc (6-Phosphogluconolactonase): 3 6-Phospho-D-gluconate + 3 H+ = 3 6-phospho-D-glucono-1,5-lactone + 3 H2O H2O
- BiGG PGLer (6-phosphogluconolactonase, endoplasmic reticulum): H+ + 6-Phospho-D-gluconate = 6-phospho-D-glucono-1,5-lactone + H2O H2O
- BiGG PGLg (6-phosphogluconolactonase,glycosomal): H+ + 6-Phospho-D-gluconate = H2O H2O + 6-phospho-D-glucono-1,5-lactone
- BiGG PGLh (6-phosphogluconolactonase): 6-Phospho-D-gluconate + H+ = 6-phospho-D-glucono-1,5-lactone + H2O H2O
- KEGG R02035 (6-phospho-D-glucono-1,5-lactone lactonohydrolase): D-Glucono-1,5-lactone 6-phosphate + H2O <=> 6-Phospho-D-gluconate
- MetaCyc 6PGLUCONOLACT-RXN: 6-phospho D-glucono-1,5-lactone + H2O => H+ + D-gluconate 6-phosphate
- Rhea 12556: 6-phospho-D-glucono-1,5-lactone + H2O = 6-phospho-D-gluconate + H(+)
- SABIO-RK 109: H2O + 6-Phospho-D-glucono-1,5-lactone = 6-Phospho-D-gluconate
- ModelSEED rxn01476 (6-Phospho-D-glucono-1,5-lactone lactonohydrolase; 6-PGL; 6-phospho-D-glucono-1,5-lactone lactonohydrolase; 6-phosphogluconolactonase; R02035; phosphogluconolactonase): H2O + 6-phospho-D-glucono-1-5-lactone = H+ + 6-Phospho-D-gluconate
- ModelSEED rxn19017 (6-phosphogluconolactonase; 6-PGL; 6-Phospho-D-glucono-1,5-lactone lactonohydrolase; 6-phospho-D-glucono-1,5-lactone lactonohydrolase; 6PGLUCONOLACT-RXN.d; phosphogluconolactonase): H2O + 6-phospho-D-glucono-1-5-lactone = H+ + 6-Phospho-D-gluconate
- ModelSEED rxn19018 (6-phosphogluconolactonase; 6-PGL; 6-Phospho-D-glucono-1,5-lactone lactonohydrolase; 6-phospho-D-glucono-1,5-lactone lactonohydrolase; 6PGLUCONOLACT-RXN.x; phosphogluconolactonase): H2O + 6-phospho-D-glucono-1-5-lactone = H+ + 6-Phospho-D-gluconate
- VMH PGL: Water + 6-phospho-D-glucono-1,5-lactone => h + 6-Phospho-D-gluconate
- VMH PGLc: 3 Water + 3 6-phospho-D-glucono-1,5-lactone => 3 h + 3 6-Phospho-D-gluconate
- VMH PGLer: Water + 6-phospho-D-glucono-1,5-lactone => h + 6-Phospho-D-gluconate
